Relations of Homo sapiens FAM227A in Comparative Toxicogenomics Database, through Pathway Commons

FAM227A is affected by 2-palmitoylglycerol [PMID 37199045]; benzo[a]pyrene [PMID 27901495, 30157460]; paracetamol [PMID 29067470]; sodium arsenite [PMID 34032870]; trichostatin A [PMID 28542535].